MIR3679 (Homo sapiens): relations recorded in Comparative Toxicogenomics Database

MIR3679 is affected by 17beta-estradiol [PMID 36828454]; paraquat [PMID 25314302].